MNXR180691: oleoyl-[acyl-carrier-protein] hydrolase ((11Z)-n-C18:1)

Reaction: cis-octadec-11-enoyl-[acyl-carrier protein] (MNXM499521) + H2O (WATER) = octadecenoate (MNXM65309) + ACP (MNXM740696)
Not balanced or not checked.
Compounds:
- cis-octadec-11-enoyl-[acyl-carrier protein] (MNXM499521; seedM:cpd29680)
- H2O (WATER; mnx:WATER), H2O, charge 0, SMILES [H]O[H]
- octadecenoate (MNXM65309; chebi:78049), CO2*, charge -1, SMILES [*]C(=O)[O-]
- ACP (MNXM740696; seedM:cpd11493)

The same reaction in each source database:
- ModelSEED rxn34726 (oleoyl-[acyl-carrier-protein] hydrolase ((11Z)-n-C18:1); R_FA181ACPHi): H2O + cis-octadec-11-enoyl-[acyl-carrier protein] = ACP + octadecenoate
